Relations of Homo sapiens H3C10 in PhosphoSitePlus, through Pathway Commons

H3C10 has its phosphorylation controlled by AKT1 [PMID 19363025, 20860994, 22158034, 23186163, 24719451, 25553095 and 3 more]; AKT2 [PMID 6281254, 10856237, 10911985, 10949293, 11314006, 11441012 and 188 more]; AURKA [PMID 6281254, 10856237, 10911985, 10949293, 11314006, 11784863 and 165 more]; AURKB [PMID 6281254, 10856237, 10911985, 10949293, 11314006, 11441012 and 191 more]; AURKC [PMID 6281254, 10856237, 10911985, 10949293, 11314006, 11784863 and 165 more]; CDK8 [PMID 6281254, 10856237, 10911985, 10949293, 11314006, 11784863 and 165 more]; CHEK1 [PMID 18066052, 18243098, 19407812, 20860994, 20948546, 21357687 and 11 more]; CHUK [PMID 6281254, 10856237, 10911985, 10949293, 11314006, 11784863 and 165 more]; HASPIN [PMID 15681610, 15846065, 17084365, 17644761, 17938195, 18617507 and 14 more]; IGF1R [PMID 19783980, 21156283, 21253578, 23312004, 25553095, 26175159 and 3 more]; JAK1 [PMID 19783980, 21156283, 21253578, 23312004, 25553095, 26175159 and 3 more]; JAK2 [PMID 19783980, 21156283, 21253578, 23312004, 25553095, 26175159 and 3 more]; MAP3K20 [PMID 11441012, 12082625, 12686604, 15010460, 15681610, 15684425 and 37 more]; PAK1 [PMID 6281254, 10856237, 10911985, 10949293, 11314006, 11784863 and 165 more]; PBK [PMID 6281254, 10856237, 10911985, 10949293, 11314006, 11784863 and 165 more]; PIM1 [PMID 6281254, 10856237, 10911985, 10949293, 11314006, 11784863 and 165 more]; PKM [PMID 18066052, 18243098, 19407812, 20860994, 20948546, 21357687 and 11 more]; PKN1 [PMID 18066052, 18243098, 19407812, 20860994, 20948546, 21357687 and 11 more]; PRKCA [PMID 20190764, 20228790, 25482560, 25553095, 28784805]; PRKCB [PMID 20190764, 20228790, 25482560, 25553095, 28784805]; PRKCD [PMID 19363025, 20860994, 22158034, 23186163, 24719451, 25553095 and 3 more]; PRKCQ [PMID 6281254, 10856237, 10911985, 10949293, 11314006, 11784863 and 165 more]; ROCK1 [PMID 6281254, 10856237, 10911985, 10949293, 11314006, 11441012 and 183 more]; RPS6KA3 [PMID 6281254, 10856237, 10911985, 10949293, 11314006, 11784863 and 165 more]; RPS6KA4 [PMID 11441012, 12082625, 12686604, 15010460, 15681610, 15684425 and 37 more].
H3C10 has its phosphorylation controlled by RPS6KA5 [PMID 6281254, 10856237, 10911985, 10949293, 11314006, 11441012 and 183 more]; TGM2 [PMID 6281254, 10856237, 10911985, 10949293, 11314006, 11441012 and 183 more]; TLK1 [PMID 6281254, 10856237, 10911985, 10949293, 11314006, 11784863 and 165 more]; TRPM6 [PMID 15681610, 15846065, 17084365, 17644761, 17938195, 18617507 and 16 more]; VRK1 [PMID 6281254, 10856237, 10911985, 10949293, 11314006, 11784863 and 173 more].
H3C10 has its state changed by PKN1 [PMID 16079795, 16603238, 18066052, 18243098, 19407812, 20860994 and 13 more].